One subsystem of Recon3D, a genome-scale metabolic model of Homo sapiens: 9 reactions and 10 genes.

1. FAD diphosphatase, EC 3.6.1.18, 3.6.1.9
   FAD + H2O => AMP + FMN + 2 H+  (extracellular space)
   Genes: ENPP1

2. Nicotinamide ribonucleotide phosphohydrolase, EC 3.1.3.5, 3.1.3.-
   H2O + NMN => Phosphate + N Ribosylnicotinamide  (cytosol)

3. FAD diphosphatase, EC 3.6.1.18, 3.6.1.9
   FAD + H2O => AMP + FMN + 2 H+  (cytosol)
   Genes: ENPP1 or ENPP3

4. Acid phosphatase (FMN), EC 3.1.3.102, 3.1.3.2
   FMN + H2O => Phosphate + Riboflavin  (cytosol)
   Genes: ACP1 or ACP1 or ACP1 or ACP3 or ACP6 or ACP5

5. Riboflavin kinase, EC 2.7.1.26
   ATP + Riboflavin => ADP + FMN + H+  (cytosol)
   Genes: RFK

6. FMN adenylyltransferase, EC 2.7.7.2
   ATP + FMN + H+ => FAD + Diphosphate  (cytosol)
   Genes: FLAD1 or FLAD1

7. FAD reductase, EC 1.5.1.37, 1.5.1.36, 1.5.1.45
   FAD + H+ + NADH => FADH2 + NAD+  (cytosol)

8. Ferroxidase, EC 1.16.3.1
   4 Fe2+ + 4 H+ + O2 => 4 Iron (Fe3+) + 2 H2O  (cytosol)
   Genes: HEPH

9. FAD reductase, EC 1.5.1.45, 1.5.1.30
   FAD + H+ + NADPH => FADH2 + NADP+  (cytosol)
   Genes: BLVRB

Subsystem: Vitamin B2 metabolism